# spermine oxidase
KEGG ortholog K12259
Symbol: SMOX, PAO5
EC: 1.5.3.16, 1.5.3.-

[Reactions catalysed]
  Spermine + Oxygen + H2O <=> Spermidine + 3-Aminopropanal + Hydrogen peroxide (R09076)

[Pathways]
  Arginine and proline metabolism (map00330)
  beta-Alanine metabolism (map00410)
  Metabolic pathways (map01100)

[Functional classification]
  Enzymes > 1. Oxidoreductases > 1.5  Acting on the CH-NH group of donors > 1.5.3  With oxygen as acceptor > 1.5.3.16  spermine oxidase

[Genes in model organisms]
  Homo sapiens (human): SMOX
  Mus musculus (house mouse): Smox
  Arabidopsis thaliana (thale cress): PAO5
  Rattus norvegicus (rat): Smox
  Danio rerio (zebrafish): smox, paox1
  Oryza sativa japonica (Japanese rice): 4327828

[Cross-references]
  GO: 0046592

[References]
  Wang Y et al. Properties of purified recombinant human polyamine oxidase, PAOh1/SMO. Biochem Biophys Res Commun 304:605-11 (2003) PMID:12727196
